Lipopolysaccharide biosynthesis in Chlorobium phaeobacteroides (strain BS1)

Class: Bacterial outer membrane biogenesis

Member: 3-deoxy-manno-octulosonate cytidylyltransferase, gene kdsB (Cphamn1_2065), UniProt B3EMY6, EC 2.7.7.38
  3-deoxy-alpha-D-manno-oct-2-ulosonate + CTP = CMP-3-deoxy-beta-D-manno-octulosonate + diphosphate [RHEA:23448]
  Location: Cytoplasm
  Evidence for the pathway: by sequence model
